GREB1 (Homo sapiens): relations recorded in Comparative Toxicogenomics Database
Pathway Commons computed the links between genes from records about chemicals. Many just mean that two genes share a chemical or a treatment in the cited papers.

GREB1 has its expression controlled by ESR1 [PMID 15345050, 18310284, 22558281, 23384675, 33405908, 33769548]; ESR2 [PMID 18310284, 20404318]; NOG [PMID 27188386]; TBX21 [PMID 20068169]; TGFB1 [PMID 30165855].
GREB1 has its state changed by ADIPOQ [PMID 19081562, 20068169, 20846786, 23019147, 23583297, 24299737 and 2 more]; AKR1C3 [PMID 19010312, 20036328, 20068169, 20846786, 23019147, 23583297 and 3 more]; ARNT [PMID 24299737]; BMP15 [PMID 20068169, 20846786, 22366471, 23019147, 23583297, 24299737 and 2 more]; BMP2 [PMID 20068169, 20846786, 23019147, 23313114, 23583297, 24299737 and 2 more]; CGA [PMID 19501113, 20068169, 20378682, 20846786, 22451503, 23019147 and 4 more]; CGB3 [PMID 8263139, 18191855, 19368227, 20068169, 20130263, 20846786 and 8 more]; CGB5 [PMID 8263139, 18191855, 19368227, 20068169, 20130263, 20846786 and 8 more]; CGB8 [PMID 8263139, 18191855, 19368227, 20068169, 20130263, 20846786 and 8 more]; COMT [PMID 15288375, 20068169, 20846786, 23019147, 23583297, 24299737 and 2 more]; CYP19A1 [PMID 9435150, 16024248, 16030167, 16054388, 16569475, 20068169 and 10 more]; CYP1A1 [PMID 15276085, 20068169, 20846786, 23019147, 23583297, 24299737 and 3 more]; CYP1A2 [PMID 12814970, 15276085, 20846786, 23019147]; CYP1B1 [PMID 15276085, 15479032, 20846786, 23019147]; CYP2C19 [PMID 9714305, 20068169, 20846786, 23019147, 23583297, 24299737 and 2 more]; ESR1 [PMID 16061840, 19574409, 20068169, 20846786, 23019147, 23583297 and 3 more]; ESRRA [PMID 20068169, 20351196, 20846786, 23019147, 23583297, 24299737 and 2 more]; FGF8 [PMID 20068169, 20846786, 23019147, 23583297, 24299737, 25721606 and 1 more]; FGF9 [PMID 20068169, 20846786, 22798350, 23019147, 23583297, 24299737 and 2 more]; FSHB [PMID 8263139, 17028438, 18535249, 19081562, 19501113, 20068169 and 18 more]; GDF9 [PMID 20068169, 20846786, 22366471, 23019147, 23583297, 24299737 and 2 more]; HSD17B1 [PMID 16054388, 18855374, 20068169, 20846786, 23019147, 23583297 and 3 more]; HSD17B12 [PMID 16166196, 17280614, 17641292, 20068169, 20846786, 23019147 and 4 more]; HSD17B2 [PMID 16054388, 20068169, 20846786, 23019147, 23583297, 24299737 and 2 more]; HSD17B4 [PMID 16054388, 20068169, 20846786, 23019147, 23583297, 24299737 and 2 more].
GREB1 has its state changed by HSD17B7 [PMID 16054388, 20068169, 20846786, 23019147, 23583297, 24299737 and 2 more]; IGF1 [PMID 17656051, 19081562, 20068169, 20846786, 21239528, 21315524 and 8 more]; IGF2 [PMID 20068169, 20846786, 23019147, 23583297, 24055520, 24299737 and 2 more]; LHB [PMID 8263139, 19394185, 20068169, 20846786, 23019147, 23433069 and 4 more]; NAMPT [PMID 20068169, 20846786, 23019147, 23315983, 23583297, 24299737 and 2 more]; PRL [PMID 2943108, 12650681, 20068169, 20846786, 23019147, 23583297 and 3 more]; SLC22A6 [PMID 21244849, 23019147]; SULT1E1 [PMID 20068169, 20846786, 23019147, 23583297, 24299737, 25721606 and 1 more]; TBX21 [PMID 20068169]; TGFB1 [PMID 18635743, 20068169, 20846786, 23019147, 23583297, 24299737 and 2 more]; TNF [PMID 16030167, 20068169, 20846786, 23019147, 23583297, 24299737 and 2 more].
GREB1 is affected by 1,1,1-trichloro-2,2-bis(4-hydroxyphenyl)ethane [PMID 23384675]; 1,8-cineole [PMID 31393563]; 17alpha-estradiol [PMID 35307500]; 17alpha-ethynylestradiol [PMID 18936297, 35307500]; 17beta-estradiol [PMID 14699072, 15345050, 15849065, 15986123, 16474171, 17121429 and 39 more]; 17beta-hydroxy-17-methylestra-4,9,11-trien-3-one [PMID 16496412, 21440447]; 17beta-hydroxy-5alpha-androstan-3-one [PMID 16496412, 29581250]; 2,3,7,8-tetrachlorodibenzodioxine [PMID 19574409, 19619570, 24299737]; 3,3'-diindolylmethane [PMID 23583297]; 3-methylcholanthrene [PMID 20348232]; 4,4'-sulfonyldiphenol [PMID 28591870, 29389661, 31388671]; 4-terpineol [PMID 31393563]; 4-tert-octylphenol [PMID 35307500]; Arsenic [PMID 25304211, 33047385]; Arsenic Trioxide [PMID 22558281]; Bisphenol B [PMID 24856822, 28591870, 31388671, 32387340]; Butylbenzyl phthalate [PMID 35307500]; Butylparaben [PMID 17121429, 29945225]; Enterolactone [PMID 19167446]; FR900359 [PMID 37730182]; Glyphosate [PMID 28711546]; Isobutylparaben [PMID 29945225]; Lynestrenol [PMID 33405908]; N,N-diethyl-m-toluamide [PMID 27091632]; N-Nitrosopyrrolidine [PMID 32234424].
GREB1 is affected by N-nitrosodiethylamine [PMID 21527772]; Norethynodrel [PMID 35307500]; O-methyleugenol [PMID 32234424]; Resveratrol [PMID 19167446, 20846786]; S-(1,2-dichlorovinyl)-L-cysteine [PMID 33725128, 35811015]; S-Adenosyl-L-methionine [PMID 22558281]; afimoxifene [PMID 21233418, 22558281, 26879975, 33769548]; aflatoxin B1 [PMID 27153756, 30157460, 32234424]; alpha-terpineol [PMID 31393563]; apigenin [PMID 33405908]; aristolochic acid A [PMID 33212167]; arsenite(3-) [PMID 31646340]; bazedoxifene [PMID 19914376]; benzo[a]pyrene [PMID 26238291, 27901495, 32234424]; benzo[e]pyrene [PMID 30157460]; bicalutamide [PMID 16496412]; bis(2-ethylhexyl) phthalate [PMID 31163220]; bisphenol A [PMID 16474171, 22494775, 23019147, 23384675, 24856822, 27685785 and 11 more]; bisphenol F [PMID 28591870]; cadmium atom [PMID 31646340]; caffeine [PMID 35688186]; calcitriol [PMID 21592394]; chlordecone [PMID 33711761, 35307500]; chrysin [PMID 33405908]; cisplatin [PMID 27392435].
GREB1 is affected by copper(II) sulfate [PMID 19549813]; corticosterone [PMID 35307500]; coumestrol [PMID 18310284, 19167446, 35307500]; cyclosporin A [PMID 25562108]; cyproterone [PMID 33405908]; cyproterone acetate [PMID 16496412]; daidzein [PMID 23384675, 33405908]; dapsone [PMID 21440447]; dicrotophos [PMID 28302478]; diethylstilbestrol [PMID 19371625, 25242112, 35307500]; dorsomorphin [PMID 27188386]; doxorubicin [PMID 29803840]; endosulfan [PMID 23384675]; enzalutamide [PMID 29581250]; estrogen [PMID 21233418]; ethisterone [PMID 33405908]; ethylparaben [PMID 35307500]; fipronil [PMID 27091632]; flutamide [PMID 16496412]; fulvestrant [PMID 20846786, 22558281, 29389661, 29945225, 31393563, 31601247 and 2 more]; gamma-terpinene [PMID 31393563]; genistein [PMID 16474171, 19371625, 23019147, 26865667, 35307500]; hexestrol [PMID 35307500]; ivermectin [PMID 33405908]; kaempferol [PMID 20846786, 33405908, 35307500].
GREB1 is affected by ketoconazole [PMID 35307500]; levonorgestrel [PMID 19074003]; limonene [PMID 31393563]; linalool [PMID 31393563]; linalyl acetate [PMID 31393563]; lipopolysaccharide [PMID 31217279, 35811015]; megestrol acetate [PMID 33405908]; mestranol [PMID 33405908]; methapyrilene [PMID 30157460]; methoxychlor [PMID 35307500]; methylmercury chloride [PMID 28001369]; methylparaben [PMID 17121429]; methyltestosterone [PMID 35307500]; mifepristone [PMID 33405908]; nandrolone [PMID 35307500]; naphthoquinone [PMID 23811387]; nickel atom [PMID 24768652, 25583101]; nilutamide [PMID 16496412]; norethisterone [PMID 33405908]; oxybenzone [PMID 33405908]; paracetamol [PMID 26690555]; picoxystrobin [PMID 33512557]; polychlorobiphenyl [PMID 16474171]; pregnenolone [PMID 33405908]; progesterone [PMID 17404688, 20864642, 33405908].
GREB1 is affected by raloxifene hydrochloride [PMID 21185374, 26879975]; silicon dioxide [PMID 25895662]; sodium arsenite [PMID 17283378, 37682722]; spironolactone [PMID 33405908]; tea tree oil [PMID 31393563]; tebufenpyrad [PMID 33512557]; testosterone [PMID 16496412, 21592394, 33359661]; testosterone undecanoate [PMID 19074003]; trichostatin A [PMID 24935251]; valproic acid [PMID 23179753, 24935251, 25192806, 27188386]; zearalenone [PMID 19371625, 22494775, 28807876, 33419253, 36828454].
GREB1 is in a complex with AHR; ESR1; NCOA3.